Biosynthesis of biotin in Aspergillus nidulans

Organism: Aspergillus nidulans (NCBI taxon 162425)
Biosynthetic class: other
Locus: FJ430073.1
Annotation: completeness unknown, quality questionable.

Compounds
- biotin: C10H16N2O3S, 244.0882 Da; SMILES C1[C@H]2[C@@H]([C@@H](S1)CCCCC(=O)O)NC(=O)N2; database ids pubchem:171548

Genes, in cluster order
- biF (ACR44942.1; 412 aa, - strand): 8-amino-7-oxononanoate synthase. predicted role: biosynthetic, additional; domain order Aminotran_1_2; EC 2.3.1.47
- biDA (ACR44943.1; 787 aa, + strand): bifunctional dethiobiotin synthetase/adenosylmethionine-8-amino-7-oxononanoate aminotransferase. predicted role: biosynthetic, additional; domain order Aminotran_3; EC 6.3.3.3, 2.6.1.62
- biB (ACR44944.1; 393 aa, + strand): biotin synthase. predicted role: biosynthetic, additional; domains PF04055, PF06968; EC 2.8.1.6

References: PMID 20713166